3-carboxy-cis,cis-muconate cycloisomerase (pcaB, PA0230)

Organism: Pseudomonas aeruginosa PAO1
Location: Cytoplasmic
General function: carbon utilization, cellular catabolic process, protocatechuate catabolic process
Specific function: catalytic activity, 3-carboxy-cis,cis-muconate cycloisomerase activity

Gene Ontology:
Function: catalytic activity; 3-carboxy-cis,cis-muconate cycloisomerase activity
Process: carbon utilization; cellular catabolic process; protocatechuate catabolic process